Pathway figure: Carboplatin molecular network in cancer
Paper: Molecular Networks of Platinum Drugs and Their Interaction with microRNAs in Cancer. Shihori Tanabe, et al. Genes (Basel). 2023 Nov;14(11). PMC10671144, F1
Text mining of the figure suggests these Homo sapiens genes: PDX1, SMAD2, TBX21, TP63, ESR1, CDKN1B, SREBF1, EZH2, RELA, JUN, RUNX2, NFKB1, NR4A1, TAL1, CDKN1A, BRCA1, EP300

Caption: Carboplatin molecular network in cancer. (a) Causal network of carboplatin in EED226-treated diffuse large B-cell lymphoma. Gene identifiers marked with an asterisk (*) indicate that multiple identifiers in the dataset file map to a single gene in the Global Molecular Network. (b) Carboplatin bioprofiler network in diffuse-type stomach adenocarcinoma. (c) Carboplatin bioprofiler network in intestinal-type stomach adenocarcinoma. (d) Regulation of the EMT by growth factors pathway colored with expected activation states. The red color indicates activation, while the green color indicates inactivation
